Brimonidine Tartrate
Cavia, Comparative Toxicogenomics Database, MeSH D000068438

Effects on cell and tissue processes:
- Brimonidine Tartrate inhibits the reaction [1-Methyl-3-isobutylxanthine results in increased lipid catabolic process], in Adipocytes (PMID 7910434)
